Organism: Escherichia coli O139:H28 (strain E24377A / ETEC)

Member: Bifunctional polymyxin resistance protein ArnA, gene arnA (EcE24377A_2550), UniProt A7ZP73, EC 2.1.2.13, 1.1.1.305
  UDP-alpha-D-glucuronate + NAD(+) = UDP-beta-L-threo-pentopyranos-4-ulose + CO2 + NADH [RHEA:24702]
  UDP-4-amino-4-deoxy-beta-L-arabinose + (6R)-10-formyltetrahydrofolate = UDP-4-deoxy-4-formamido-beta-L-arabinose + (6S)-5,6,7,8-tetrahydrofolate + H(+) [RHEA:24706]
  Function: Bifunctional enzyme that catalyzes the oxidative decarboxylation of UDP-glucuronic acid (UDP-GlcUA) to UDP-4-keto-arabinose (UDP-Ara4O) and the addition of a formyl group to UDP-4-amino-4-deoxy-L-arabinose (UDP-L-Ara4N) to form UDP-L-4-formamido-arabinose (UDP-L-Ara4FN). The modified arabinose is attached to lipid A and is required for resistance to polymyxin and cationic antimicrobial peptides.
  Evidence for the pathway: by sequence model
Member: UDP-4-amino-4-deoxy-L-arabinose--oxoglutarate aminotransferase, gene arnB (EcE24377A_2548), UniProt A7ZP71, EC 2.6.1.87
  UDP-4-amino-4-deoxy-beta-L-arabinose + 2-oxoglutarate = UDP-beta-L-threo-pentopyranos-4-ulose + L-glutamate [RHEA:24710]
  Cofactors: pyridoxal 5'-phosphate
  Evidence for the pathway: by sequence model
Member: Undecaprenyl-phosphate 4-deoxy-4-formamido-L-arabinose transferase, gene arnC (EcE24377A_2549), UniProt A7ZP72, EC 2.4.2.53
  UDP-4-deoxy-4-formamido-beta-L-arabinose + di-trans,octa-cis-undecaprenyl phosphate = 4-deoxy-4-formamido-alpha-L-arabinopyranosyl di-trans,octa-cis-undecaprenyl phosphate + UDP [RHEA:27722]
  Location: Cell inner membrane; Multi-pass membrane protein
  Evidence for the pathway: by sequence model
Member: Probable 4-deoxy-4-formamido-L-arabinose-phosphoundecaprenol deformylase ArnD, gene arnD (EcE24377A_2551), UniProt A7ZP74, EC 3.5.1.n3
  4-deoxy-4-formamido-alpha-L-arabinopyranosyl di-trans,octa-cis-undecaprenyl phosphate + H2O = 4-amino-4-deoxy-alpha-L-arabinopyranosyl di-trans,octa-cis-undecaprenyl phosphate + formate [RHEA:27734]
  Evidence for the pathway: by sequence model
Member: Probable 4-amino-4-deoxy-L-arabinose-phosphoundecaprenol flippase subunit ArnE, gene arnE (EcE24377A_2553), UniProt A7ZP76
  Location: Cell inner membrane; Multi-pass membrane protein
  Function: Translocates 4-amino-4-deoxy-L-arabinose-phosphoundecaprenol (alpha-L-Ara4N-phosphoundecaprenol) from the cytoplasmic to the periplasmic side of the inner membrane.
  Evidence for the pathway: by sequence model
Member: Probable 4-amino-4-deoxy-L-arabinose-phosphoundecaprenol flippase subunit ArnF, gene arnF (EcE24377A_2555), UniProt A7ZP77
  Location: Cell inner membrane; Multi-pass membrane protein
  Function: Translocates 4-amino-4-deoxy-L-arabinose-phosphoundecaprenol (alpha-L-Ara4N-phosphoundecaprenol) from the cytoplasmic to the periplasmic side of the inner membrane.
  Evidence for the pathway: by sequence model
Member: 2-dehydro-3-deoxyphosphooctonate aldolase, gene kdsA (EcE24377A_1363), UniProt A7ZKY9, EC 2.5.1.55
  D-arabinose 5-phosphate + phosphoenolpyruvate + H2O = 3-deoxy-alpha-D-manno-2-octulosonate-8-phosphate + phosphate [RHEA:14053]
  Location: Cytoplasm
  Evidence for the pathway: by sequence model
Member: 3-deoxy-manno-octulosonate cytidylyltransferase, gene kdsB (EcE24377A_1016), UniProt A7ZK07, EC 2.7.7.38
  3-deoxy-alpha-D-manno-oct-2-ulosonate + CTP = CMP-3-deoxy-beta-D-manno-octulosonate + diphosphate [RHEA:23448]
  Location: Cytoplasm
  Function: Activates KDO (a required 8-carbon sugar) for incorporation into bacterial lipopolysaccharide in Gram-negative bacteria.
  Evidence for the pathway: by sequence model

Pathway: lipopolysaccharide biosynthesis (bacterial outer membrane biogenesis) in Escherichia coli O139:H28 (strain E24377A / ETEC).
